# BCR-ABL
Type: fusion protein
Organism: Homo sapiens
Identifier: SIGNOR-FP6

Curated causal relations that act on it:
HCK (Tyrosine-protein kinase HCK) up-regulates the activity of BCR-ABL (fusion protein) by phosphorylation at Tyr730 (PNLFVALyDFVASGD), Tyr832 (LRYEGRVyHYRINTA), Tyr875 (GLITTLHyPAPKRNK), Tyr788 (SLEKHSWyHGPVSRN), Tyr798 (VSRNAAEyLLSSGIN), Tyr775 (QGWVPSNyITPVNSL), Tyr845 (TASDGKLyVSSESRF).
  Evidence (PMID 16912036; Homo sapiens): Src family kinases phosphorylate the Bcr-Abl SH3-SH2 region and modulate Bcr-Abl transforming activity.   Tyrosine phosphorylation of the SH3-SH2 region is essential for full Bcr-Abl biological activity.

HCK (Tyrosine-protein kinase HCK) up-regulates BCR-ABL (fusion protein) by phosphorylation at Tyr177 (ADAEKPFyVNVEFHH).
  Evidence (PMID 9407116; Homo sapiens): The src family kinase hck interacts with bcr-abl by a kinase-independent mechanism and phosphorylates the grb2-binding site of bcr

MYC (Myc proto-oncogene protein) increases the expression of BCR-ABL (fusion protein) by transcriptional regulation.
  Evidence (PMID 26179066; Homo sapiens, K-562 cell, LAMA-84 cell): In the present study we demonstrate that MYC and its partner MAX bind to the BCR promoter, leading to up-regulation of BCR and BCR/ABL1 at both transcriptional and protein levels. Here we describe a regulatory pathway modulating BCR and BCR/ABL1 expression, showing that the BCR promoter is under the transcriptional control of the MYC/MAX heterodimer.

RUNX1 (Runt-related transcription factor 1) increases the expression of BCR-ABL (fusion protein) by transcriptional regulation.
  Evidence (PMID 34902205; Homo sapiens, chronic myeloid leukemia cell line): RUNX1 transactivates BCR-ABL1 expression in Philadelphia chromosome positive acute lymphoblastic leukemia.

Bafetinib (chemical) down-regulates BCR-ABL (fusion protein) by chemical inhibition.
  Evidence (Other; Homo sapiens; Selleck)

Bafetinib (chemical) down-regulates the activity of BCR-ABL (fusion protein) by chemical inhibition.
  Evidence (PMID 21154127; Homo sapiens): Bafetinib (NS-187, INNO-406) is a second-generation tyrosine kinase inhibitor in development by CytRx under license from Nippon Shinyaku for treating Bcr-Abl+ leukemia's, including chronic myelogenous leukemia (CML) and Philadelphia+ acute lymphoblastic leukemia. It is a rationally developed tyrosine kinase inhibitor based on the chemical structure of imatinib, with modifications added to improve binding and potency against Bcr-Abl kinase.

bosutinib (chemical) down-regulates the activity of BCR-ABL (fusion protein) by chemical inhibition.
  Evidence (PMID 23409026; Homo sapiens, myeloid leukemia cell): Pre-existing BCR-ABL mutations can be detected in a substantial number of chronic-phase CML patients by sensitive allele-specific PCR technique using CD34+ cells. These mutations are associated with imatinib resistance if affecting drug binding directly or indirectly. After the recent approval of nilotinib, dasatinib, bosutinib and ponatinib for treatment of chronic myeloid leukemia along with imatinib, all of which vary in their effectiveness against mutated BCR-ABL forms, detection of pre-existing BCR-ABL mutations can help in selection of appropriate first-line drug therapy.

dasatinib (anhydrous) (chemical) down-regulates the activity of BCR-ABL (fusion protein) by chemical inhibition.
  Evidence (PMID 23409026; Homo sapiens, myeloid leukemia cell): Pre-existing BCR-ABL mutations can be detected in a substantial number of chronic-phase CML patients by sensitive allele-specific PCR technique using CD34+ cells. These mutations are associated with imatinib resistance if affecting drug binding directly or indirectly. After the recent approval of nilotinib, dasatinib, bosutinib and ponatinib for treatment of chronic myeloid leukemia along with imatinib, all of which vary in their effectiveness against mutated BCR-ABL forms, detection of pre-existing BCR-ABL mutations can help in selection of appropriate first-line drug therapy.

imatinib methanesulfonate (chemical) down-regulates the activity of BCR-ABL (fusion protein) by chemical inhibition.
  Evidence (PMID 15206509; Homo sapiens, myeloid leukemia cell line): Imatinib mesylate (Gleevec/Glivec, Novartis, Basel, Switzerland), formerly called STI571, is a specific and potent inhibitor of the BCR-ABL tyrosine kinase, the molecular hallmark of chronic myeloid leukaemia.

nilotinib (chemical) down-regulates the activity of BCR-ABL (fusion protein) by chemical inhibition.
  Evidence (PMID 19108785; Homo sapiens): Nilotinib is an oral second-generation bcr-abl TKI indicated for the treatment of imatinib resistant or -intolerant Ph+ CML-CP and -AP in adults. Nilotinib binds to inactive configuration of the abl kinase, thus preventing the tyrosine phosphorylation of proteins involved in bcr-abl signal transduction. Nilotinib binds to the inactive (unphosphorylated) configuration of the abl TK, with the P-Ioop folding over, disrupting the ATP binding site and catalytic activity of the enzyme.
  Evidence (PMID 23409026; Homo sapiens, myeloid leukemia cell): Pre-existing BCR-ABL mutations can be detected in a substantial number of chronic-phase CML patients by sensitive allele-specific PCR technique using CD34+ cells. These mutations are associated with imatinib resistance if affecting drug binding directly or indirectly. After the recent approval of nilotinib, dasatinib, bosutinib and ponatinib for treatment of chronic myeloid leukemia along with imatinib, all of which vary in their effectiveness against mutated BCR-ABL forms, detection of pre-existing BCR-ABL mutations can help in selection of appropriate first-line drug therapy.

nilotinib (chemical) down-regulates BCR-ABL (fusion protein) by chemical inhibition.
  Evidence (Other; Homo sapiens; Selleck)

ponatinib (chemical) down-regulates the activity of BCR-ABL (fusion protein) by chemical inhibition.
  Evidence (PMID 23409026; Homo sapiens, myeloid leukemia cell): Pre-existing BCR-ABL mutations can be detected in a substantial number of chronic-phase CML patients by sensitive allele-specific PCR technique using CD34+ cells. These mutations are associated with imatinib resistance if affecting drug binding directly or indirectly. After the recent approval of nilotinib, dasatinib, bosutinib and ponatinib for treatment of chronic myeloid leukemia along with imatinib, all of which vary in their effectiveness against mutated BCR-ABL forms, detection of pre-existing BCR-ABL mutations can help in selection of appropriate first-line drug therapy.

PTEN (Phosphatidylinositol 3,4,5-trisphosphate 3-phosphatase and dual-specificity protein phosphatase PTEN) down-regulates the activity of BCR-ABL (fusion protein) by dephosphorylation.
  Evidence (PMID 31374292; Homo sapiens, chronic myeloid leukemia cell): PTEN targets the protein phosphatase activity of BCR-ABL. PTEN has the same function as PTP1B, which can regulate BCR-ABL dephosphorylation [13]. However, whether PTEN can mediate BCR-ABL dephosphorylation remains unknown. We found that under-expression of PTEN significantly upregulated phosphorylation level of BCR-ABL. In order to verify the mechanisms, co-IP assays were applied, demonstrating the ways in which PTEN and BCR-ABL interact with each other.

PTPN1 (Tyrosine-protein phosphatase non-receptor type 1) down-regulates BCR-ABL (fusion protein) by dephosphorylation; target modified by phosphorylation:Tyr177.
  Evidence (PMID 9566916; Homo sapiens): We have observed association and dephosphorylation of p210 bcr-abl, but not v-abl, by ptp1b in vivo.